Reaction: Ubiquinone_biomass (MNXM722351) = ubiquinone-2 (MNXM723089)
Not balanced or not checked.
Compounds:
- Ubiquinone_biomass (MNXM722351; seedM:cpd29827)
- ubiquinone-2 (MNXM723089; chebi:46372), C19H26O4, charge 0, SMILES COC1=C(OC)C(=O)C(C/C=C(\C)CCC=C(C)C)=C(C)C1=O

The same reaction in each source database:
- ModelSEED: Q = Ubiquinone_biomass

Names: R_V0005

Source identifiers: ModelSEED rxn31150
MetaNetX MNXR179690
